Pathway figure: Protein Carbonylation: Emerging Roles in Plant Redox Biology and Future Prospects
Paper: Protein Carbonylation: Emerging Roles in Plant Redox Biology and Future Prospects. Adesola J. Tola, et al. Plants (Basel). 2021 Jul;10(7):1451. PMC8309296, F5

Caption: A model of RCS-mediated carbonylation processes in the hormonal signaling pathway in guard cells. ABA or MeJA induced the production of ROS by NAD(P)H oxidases (RbohD and RbohF) located on the plasma membrane in the guard cells. The RCS derived from the oxidation of membrane lipids by ROS trigger the activation of Ca2+-permeable cation channels in the plasma membrane, which initiates the elevation of the cytosolic free Ca2+ concentration through Ca2+ influx from the apoplast and the intracellular stores. RCS likely induce the carbonylation of an unknown protein target upstream of the calcium channels. CPK6 is a positive regulator of ABA- or MeJA-induced stomatal closure, whereas CDPK6, an isozyme of CPK6, is responsible for the regulation of Ica channels in ABA- or MeJA-induced stomatal closure. The increase in cytosolic Ca2+ is sensed by CDPKs and CPK6 and results in the activation of the S-type anion channels and stomatal closure. GSH is a negative regulator of ABA or MeJA signaling in the guard cell-induced stomatal closure by depletion of intracellular levels of GSH. This model is based on the previous studies from the literature [,,,,,,,].
